Oxidative phosphorylation in Rickettsia felis (strain ATCC VR-1525 / URRWXCal2) (Rickettsia azadi)

Class: Energy metabolism

Member: Probable cytochrome c oxidase subunit 1, gene ctaD (RF_0627), UniProt Q4ULU5, EC 7.1.1.9
  4 Fe(II)-[cytochrome c] + O2 + 8 H(+)(in) = 4 Fe(III)-[cytochrome c] + 2 H2O + 4 H(+)(out) [RHEA:11436]
  Location: Cell membrane; Multi-pass membrane protein
  Function: Cytochrome c oxidase is the component of the respiratory chain that catalyzes the reduction of oxygen to water. Subunits 1-3 form the functional core of the enzyme complex. CO I is the catalytic subunit of the enzyme. Electrons originating in cytochrome c are transferred via the copper A center of subunit 2 and heme A of subunit 1 to the bimetallic center formed by heme A3 and copper B (By similarity).
